Category: Zymogen granule membrane
Organism: Homo sapiens
Source: UniProt location, location

Members (8):
- ANXA4, CUZD1, GP2, PNLIPRP2, SLC30A2, SLC9A4, SYCN, VAMP8